EC 1.5.1.33: pteridine reductase (BRENDA) (part 2 of 6)
Reaction: 5,6,7,8-tetrahydrobiopterin + 2 NADP+ = biopterin + 2 NADPH + 2 H+

Inhibitors (-) (continued):
- 1-(4-chlorophenyl)-6-methyl-1,6-dihydro-1,3,5-triazine-2,4-diamine competitive inhibition; Trypanosoma brucei brucei [Tassone 2021]
- 1-(4-chlorophenyl)-6-propyl-1,6-dihydro-1,3,5-triazine-2,4-diamine competitive inhibition; Trypanosoma brucei brucei [Tassone 2021]
- 1-(4-methoxyphenyl)-6,6-dimethyl-1,6-dihydro-1,3,5-triazine-2,4-diamine competitive inhibition; Trypanosoma brucei brucei [Tassone 2021]
- 1-(4-methylbenzyl)-1H-benzimidazol-2-amine; Trypanosoma brucei [Spinks 2011]
- 1-(4-tert-butylbenzyl)-1H-benzimidazol-2-amine; Trypanosoma brucei [Spinks 2011]
- 1-(naphthalen-1-ylmethyl)-1H-benzimidazol-2-amine; Trypanosoma brucei [Spinks 2011]
- 1-(naphthalen-2-ylmethyl)-1H-benzimidazol-2-amine; Trypanosoma brucei [Spinks 2011]
- 1-(pyridin-2-yl)-1H-benzimidazol-2-amine; Trypanosoma brucei [Spinks 2011]
- 1-(pyridin-3-yl)-1H-benzimidazol-2-amine; Trypanosoma brucei [Spinks 2011]
- 1-[(4-[[6-(trifluoromethyl)quinoxalin-2-yl]amino]phenyl)carbonyl]piperidine-4-carboxylic acid; Leishmania major, Trypanosoma cruzi [Cavazzuti 2008]
- 1-[(4-[[8-amino-3-phenyl-6-(trifluoromethyl)quinoxalin-2-yl]amino]phenyl)carbonyl]piperidine-4-carboxylic acid; Leishmania major, Trypanosoma cruzi [Cavazzuti 2008]
- 1-[3-(trifluoromethyl)benzyl]-1H-benzimidazol-2-amine; Trypanosoma brucei [Spinks 2011]
- 1-benzyl-2,3-dihydro-1H-benzimidazol-2-amine; Trypanosoma brucei [Spinks 2011]
- 1-ethyl-2,3-dihydro-1H-benzimidazol-2-amine; Trypanosoma brucei [Spinks 2011]
- 1H-benzimidazol-2-amine; Trypanosoma brucei [Spinks 2011]
- 2,3-dehydrosilybin A; Leishmania major [Herrmann 2017]
- 2,4,6-triaminoquinazoline (i.e. TAQ, mimics the pterin head group of methotrexate, binds to the active site, binding structure and inhibition mechanism); Leishmania major [McLuskey 2004]
- 2,4-diamino-6-[(E)-2-phenylethenyl]-7H-pyrrolo[2,3-d]-pyrimidine-5-carbonitrile; Trypanosoma brucei [Khalaf 2014]
- 2,4-diamino-6-[(Z)-2-(4-methylphenyl)ethenyl]-7H-pyrrolo[2,3-d]pyrimidine-5-carbonitrile; Trypanosoma brucei [Khalaf 2014]
- 2,4-diamino-6-[(Z)-2-phenylethenyl]-7H-pyrrolo[2,3-d]pyrimidine-5-carbonitrile; Trypanosoma brucei [Khalaf 2014]
- 2,4-diamino-6-bromo-7H-pyrrolo[2,3-d]pyrimidine-5-carbonitrile; Trypanosoma brucei [Khalaf 2014]
- 2,4-diamino-7H-pyrrolo[2,3-d]pyrimidine-5-carbonitrile; Trypanosoma brucei [Khalaf 2014]
- 2,4-Diaminopteridines (overview); Leishmania major [Hardy 1997]
- 2,4-diaminopyrimidines; Leishmania major [Hardy 1997]
- 2,4-diaminopyrimidines (overview); Leishmania major [Nare 1997a]
- 2,4-diaminopyrimido[4,5-b]indol-6-ol (synthesis, inhibits TbPTR1 activity by competitive inhibition, binding mode, and structural characterization of its ternary complex with TbPTR1 and the cofactor NADP(H) from crystal structure, overview. The compound adopts a substrate-like orientation inside the cavity that maximizes the binding contributions of hydrophobic and hydrogen-bond interactions); Trypanosoma brucei brucei [Landi 2020]
- 2,4-Diaminoquinazolines (overview); Leishmania major [Hardy 1997]
- 2,6-dimethyl [3-O-benzyl-1,2-O isopropylidene-beta-L-threo-pentofuronose-4-yl]-1-phenyl-1,4-dihydro pyridine-3,5-dicarboxylic acid diethyl ether; Leishmania donovani [Kumar 2008]
- 2,6-dimethyl-4-(3-O-benzyl-1,2-O-isopropylidene-beta-L-threo pentofuranos-4-yl)-1-phenyl-1,4-dihydro-pyridine-3,5-dicarboxylic acid diethyl ester (oral therapy shows apoptosis like phenotypes targeting pteridine reductase 1 in intracellular amastigotes); Leishmania major [Kaur 2010a]
- 2,6-dimethyl-4-(3-O-benzyl-1,2-ortho-isopropylidene-beta-L-threopentofuranos-4-yl)-1-phenyl-1,4-dihydro-pyridine-3,5-dicarboxylic acid diethyl ester (treatment with 90 microM GDA resulted in reduction of viable cells from 94.2% (control) to 77.1%, 76.8%, 74.9%, 35.3% and 24.9% at 18, 24, 48, 72 and 96 h, respectively); Leishmania donovani [Kaur 2009]
- 2-(3,4-dihydroxyphenyl)-3,6-dihydroxy-4H-1-benzopyran-4-one; Leishmania major, Trypanosoma brucei [Di Pisa 2017]
- 2-(3,4-dihydroxyphenyl)-6-hydroxy-2,3-dihydro-4H-1-benzopyran-4-one; Leishmania major, Trypanosoma brucei [Di Pisa 2017]
- 2-amino-3,7-dihydro-4H-pyrrolo[2,3-d]pyrimidin-4-one; Leishmania major, Trypanosoma brucei [Tulloch 2010]
- 2-amino-3,7-dihydro-4H-pyrrolo[2,3-d]pyrimidine-4-thione; Leishmania major, Trypanosoma brucei [Tulloch 2010]
- 2-amino-4-(1-pyrrolidinyl)-7H-pyrrolo[2,3-d]pyrimidine-5-carbonitrile; Trypanosoma brucei [Khalaf 2014]
- 2-amino-4-(cyclopentyloxy)-7H-pyrrolo[2,3-d]pyrimidine-5-carbonitrile; Trypanosoma brucei [Khalaf 2014]
- 2-amino-4-(thiomorpholin-4-yl)-7H-pyrrolo[2,3-d]pyrimidine-5-carbonitrile; Trypanosoma brucei [Khalaf 2014]
- 2-amino-4-[(propan-2-yl)oxy]-7H-pyrrolo[2,3-d]pyrimidine-5-carbonitrile; Trypanosoma brucei [Khalaf 2014]
- 2-amino-4-methoxy-7H-pyrrolo[2,3-d]pyrimidine-5-carbonitrile; Trypanosoma brucei [Khalaf 2014]
- 2-amino-4-oxo-4,7-dihydro-3H-pyrrolo[2,3-d]pyrimidine-5-carbonitrile; Leishmania major, Trypanosoma brucei [Tulloch 2010]
- 2-amino-4-oxo-6-[(E)-2-phenylethenyl]-4,7-dihydro-3Hpyrrolo[2,3-d]pyrimidine-5-carbonitrile; Trypanosoma brucei [Khalaf 2014]
- 2-amino-4-oxo-6-phenyl-4,7-dihydro-3H-pyrrolo[2,3-d]pyrimidine-5-carbonitrile; Leishmania major, Trypanosoma brucei [Tulloch 2010]
- 2-amino-5,6-bis(4-chlorophenyl)-3,7-dihydro-4H-pyrrolo[2,3-d]pyrimidin-4-one; Trypanosoma brucei [Khalaf 2014]
- 2-amino-5,6-bis(4-fluorophenyl)-3,7-dihydro-4H-pyrrolo[2,3-d]pyrimidin-4-one; Trypanosoma brucei [Khalaf 2014]
- 2-amino-5,6-bis(4-methylphenyl)-3,7-dihydro-4H-pyrrolo[2,3-d]pyrimidin-4-one; Trypanosoma brucei [Khalaf 2014]
- 2-amino-5,6-diphenyl-3,7-dihydro-4H-pyrrolo[2,3-d]-pyrimidin-4-one; Trypanosoma brucei [Khalaf 2014]
- 2-amino-5-(2-phenylethyl)-3,7-dihydro-4H-pyrrolo[2,3-d]pyrimidin-4-one; Leishmania major, Trypanosoma brucei [Tulloch 2010, Khalaf 2014]
- 2-amino-5-(3-chlorophenyl)-6-(4-fluorophenyl)-3,7-dihydro-4H-pyrrolo[2,3-d]pyrimidin-4-one; Trypanosoma brucei [Khalaf 2014]
- 2-amino-5-(4-fluorophenyl)-3,7-dihydro-4H-pyrrolo[2,3-d]pyrimidin-4-one; Trypanosoma brucei [Khalaf 2014]
- 2-amino-5-(4-methylphenyl)-3,7-dihydro-4H-pyrrolo[2,3-d]pyrimidin-4-one; Trypanosoma brucei [Khalaf 2014]
- 2-amino-5-methyl-3,7-dihydro-4H-pyrrolo[2,3-d]pyrimidin-4-one; Trypanosoma brucei [Khalaf 2014]
- 2-amino-5-methyl-6-phenyl-3,7-dihydro-4H-pyrrolo[2,3-d]pyrimidin-4-one; Trypanosoma brucei [Khalaf 2014]
- 2-amino-5-phenyl-3,7-dihydro-4H-pyrrolo[2,3-d]pyrimidin-4-one; Trypanosoma brucei [Khalaf 2014]
- 2-amino-6-(1,3-benzodioxol-5-yl)-4-oxo-4,7-dihydro-3H-pyrrolo[2,3-d]pyrimidine-5-carbonitrile; Leishmania major, Trypanosoma brucei [Tulloch 2010]
- 2-amino-6-(3-formylphenyl)-4-(1-pyrrolidinyl)-7H-pyrrolo-[2,3-d]pyrimidine-5-carbonitrile; Trypanosoma brucei [Khalaf 2014]
- 2-amino-6-(3-formylphenyl)-4-oxo-4,7-dihydro-3H-pyrrolo[2,3-d]pyrimidine-5-carbonitrile; Leishmania major, Trypanosoma brucei [Tulloch 2010]
- 2-amino-6-(4-bromophenyl)-5-phenyl-3,7-dihydro-4H-pyrrolo[2,3-d]pyrimidin-4-one; Trypanosoma brucei [Khalaf 2014]
- 2-amino-6-(4-ethylphenyl)-4-oxo-4,7-dihydro-3H-pyrrolo[2,3-d]pyrimidine-5-carbonitrile; Leishmania major, Trypanosoma brucei [Tulloch 2010]
- 2-amino-6-(4-fluorophenyl)-5-(4-methoxyphenyl)-3,7-dihydro-4H-pyrrolo[2,3-d]pyrimidin-4-one; Trypanosoma brucei [Khalaf 2014]
- 2-amino-6-(4-fluorophenyl)-5-phenyl-3,7-dihydro-4H-pyrrolo[2,3-d]pyrimidin-4-one; Trypanosoma brucei [Khalaf 2014]
- 2-amino-6-(4-methoxyphenyl)-4-oxo-4,7-dihydro-3H-pyrrolo[2,3-d]pyrimidine-5-carbonitrile; Leishmania major, Trypanosoma brucei [Tulloch 2010]
- 2-amino-6-[3-(methanesulfonyl)phenyl]-4-oxo-4,7-dihydro-3H-pyrrolo[2,3-d]pyrimidine-5-carbonitrile; Trypanosoma brucei [Khalaf 2014]
- 2-amino-6-[4-(2-methylpropyl)phenyl]-5-phenyl-3,7-dihydro-4H-pyrrolo[2,3-d]pyrimidin-4-one; Trypanosoma brucei [Khalaf 2014]
- 2-amino-6-[4-(methanesulfonyl)phenyl]-5-phenyl-3,7-dihydro-4H-pyrrolo[2,3-d]pyrimidin-4-one; Trypanosoma brucei [Khalaf 2014]
- 2-amino-6-[4-[3-(4-morpholinyl)propyl]phenyl]-5-phenyl-3,7-dihydro-4H-pyrrolo[2,3-d]pyrimidin-4-one trifluoroacetate; Trypanosoma brucei [Khalaf 2014]
- 2-amino-6-bromo-4-(1-pyrrolidinyl)-7H-pyrrolo[2,3-d]-pyrimidine-5-carbonitrile; Trypanosoma brucei [Khalaf 2014]
- 2-amino-6-bromo-4-oxo-4,7-dihydro-3H-pyrrolo[2,3-d]pyrimidine-5-carbonitrile; Leishmania major, Trypanosoma brucei [Tulloch 2010]
- 2-amino-6-phenyl-5-(2-phenylethyl)-3,7-dihydro-4H-pyrrolo[2,3-d]pyrimidin-4-one; Trypanosoma brucei [Khalaf 2014]
- 22-phenyl[11,21:24,31-terphenyl]-13,15,34-triol; Leishmania major, Trypanosoma brucei brucei [Linciano 2020]
- 3,6-dihydroxy-2-(3-hydroxyphenyl)-4H-1-benzopyran-4-one; Leishmania major, Trypanosoma brucei [Di Pisa 2017]
- 3alpha-cinnamoyloxy-9beta-hydroxy-ent-kaur-16-en-19-oic acid; Leishmania amazonensis, Leishmania braziliensis, Leishmania major, Leishmania panamensis [Herrera-Acevedo 2021]
- 3alpha-cinnamoyloxy-ent-kaur-16-en-19-oic acid; Leishmania amazonensis, Leishmania braziliensis, Leishmania major, Leishmania panamensis [Herrera-Acevedo 2021]
- 3alpha-p-coumaroyloxy-9beta-hydroxy-entkaur-16-en-19-oic acid; Leishmania amazonensis, Leishmania braziliensis, Leishmania major, Leishmania panamensis [Herrera-Acevedo 2021]
- 3alpha-p-coumaroyloxy-ent-kaur-16-en-19-oic acid; Leishmania amazonensis, Leishmania braziliensis, Leishmania major, Leishmania panamensis [Herrera-Acevedo 2021]
- 4-(1-pyrrolidinyl)-7H-pyrrolo[2,3-d]pyrimidin-2-amine; Trypanosoma brucei [Khalaf 2014]
- 4-(3-hydroxyphenyl)-6-methyl-2-thioxo-1,2,3,4-tetrahydro-4H-pyrimidin-5-carboxylic acid ethyl ester (both monastrol (R) and (S) enantiomers fit well in the ligand-binding pocket of LdPTR1. Monastrol is a potent inhibitor of PTR1 in Leishmania, it inhibits proliferation of amastigotes in macrophage cultures infected with an Leishmania donovani clinical isolate, with no host cytotoxicity); Leishmania donovani [Kaur 2010b]
- 4-(4,6-diamino-2,2-dimethyl-1,3,5-triazin-1(2H)-yl)phenol competitive inhibition; Trypanosoma brucei brucei [Tassone 2021]
- 4-(benzyloxy)-1-(3,4-dichlorobenzyl)-1H-benzimidazol-2-amine; Trypanosoma brucei [Spinks 2011]
- 4-(benzyloxy)pyrimidine-2,6-diamine (LIB_66); Leishmania major, Trypanosoma brucei brucei [Linciano 2020]
- 4-(thiomorpholin-4-yl)-7H-pyrrolo[2,3-d]pyrimidin-2-amine; Trypanosoma brucei [Khalaf 2014]
- 4-chloro-1-(3,4-dichlorobenzyl)-1H-benzimidazol-2-amine; Trypanosoma brucei [Spinks 2011]
- 5,6-bis(4-chlorophenyl)-7H-pyrrolo[2,3-d]pyrimidine-2,4-diamine; Trypanosoma brucei [Khalaf 2014]
- 5,6-bis(4-chlorophenyl)-N~4~,N~4~-dimethyl-7H-pyrrolo[2,3-d]pyrimidine-2,4-diamine; Trypanosoma brucei [Khalaf 2014]
- 5,6-bis(4-fluorophenyl)-7H-pyrrolo[2,3-d]pyrimidine-2,4-diamine; Trypanosoma brucei [Khalaf 2014]
- 5,6-bis(4-fluorophenyl)-N~4~,N~4~-dimethyl-7H-pyrrolo[2,3-d]pyrimidine-2,4-diamine; Trypanosoma brucei [Khalaf 2014]
- 5,6-bis(4-methylphenyl)-7H-pyrrolo[2,3-d]pyrimidine-2,4-diamine; Trypanosoma brucei [Khalaf 2014]
- 5,6-diphenyl-7H-pyrrolo[2,3-d]pyrimidine-2,4-diamine; Trypanosoma brucei [Khalaf 2014]
- 5-(2-phenylethyl)-7H-pyrrolo[2,3-d]pyrimidine-2,4-diamine; Trypanosoma brucei [Khalaf 2014]
- 5-(3,4-dichlorobenzylidene)-thiazolidine-2,4-dione; Leishmania major [Leite 2017]
- 5-(3-chlorophenyl)-6-(4-fluorophenyl)-7H-pyrrolo[2,3-d]pyrimidine-2,4-diamine; Trypanosoma brucei [Khalaf 2014]
- 5-(4-chlorophenyl)-1,3,5-triazaspiro[5.5]undeca-1,3-diene-2,4-diamine competitive inhibition; Trypanosoma brucei brucei [Tassone 2021]
- 5-(4-fluorophenyl)-4-(2-methylpropoxy)-7H-pyrrolo[2,3-d]pyrimidin-2-amine; Trypanosoma brucei [Khalaf 2014]
- 5-(4-fluorophenyl)-4-isopropyloxy-7H-pyrrolo[2,3-d]-pyrimidin-2-amine; Trypanosoma brucei [Khalaf 2014]
- 5-(4-fluorophenyl)-7H-pyrrolo[2,3-d]pyrimidine-2,4-diamine; Trypanosoma brucei [Khalaf 2014]
- 5-(4-methylphenyl)-7H-pyrrolo[2,3-d]pyrimidine-2,4-diamine; Trypanosoma brucei [Khalaf 2014]
- 5-(phenylethynyl)-4-(1-pyrrolidinyl)-7H-pyrrolo[2,3-d]-pyrimidin-2-amine; Trypanosoma brucei [Khalaf 2014]
- 5-[(1H-benzimidazol-2-yl)methyl]-1,3,4-oxadiazol-2-amine; Leishmania major [Phadke 2020]
- 5-[(1H-benzimidazol-2-yl)methyl]-1,3,4-oxadiazole-2-thiol; Leishmania major [Phadke 2020]
- 5-[(1H-benzimidazol-2-yl)methyl]-4H-1,2,4-triazol-3-amine; Leishmania major [Phadke 2020]
- 5-[(1H-benzimidazol-2-yl)methyl]-4H-1,2,4-triazole-3-thiol; Leishmania major [Phadke 2020]
- 5-[(6-chloro-1H-benzimidazol-2-yl)methyl]-1,3,4-oxadiazole-2-thiol; Leishmania major [Phadke 2020]
- 5-[(6-chloro-1H-benzimidazol-2-yl)methyl]-4H-1,2,4-triazole-3-thiol; Leishmania major [Phadke 2020]
- 5-[(6-nitro-1H-benzimidazol-2-yl)methyl]-1,3,4-oxadiazol-2-amine; Leishmania major [Phadke 2020]
- 5-[(6-nitro-1H-benzimidazol-2-yl)methyl]-1,3,4-oxadiazole-2-thiol; Leishmania major [Phadke 2020]
- 5-[(6-nitro-1H-benzimidazol-2-yl)methyl]-4H-1,2,4-triazol-3-amine; Leishmania major [Phadke 2020]
- 5-[(6-nitro-1H-benzimidazol-2-yl)methyl]-4H-1,2,4-triazole-3-thiol; Leishmania major [Phadke 2020]
- 5-Deaza-5,6,7,8-tetrahydrofolate; Leishmania major [Luba 1998]
- 5-phenyl-7H-pyrrolo[2,3-d]pyrimidine-2,4-diamine; Trypanosoma brucei [Khalaf 2014]
- 6,6'-[1,4-phenylenebis(methyleneazanediyl)]bis(N-benzylhexanamide); Leishmania major, Trypanosoma brucei brucei [Linciano 2020]
- 6,6'-[[1,1'-biphenyl]-4,4'-diylbis(methyleneazanediyl)]bis(N-benzylhexanamide); Leishmania major, Trypanosoma brucei brucei [Linciano 2020]
- 6,6'-[methylenebis[(4,1-phenylene)methyleneazanediyl]]bis(N-benzylhexanamide); Leishmania major, Trypanosoma brucei brucei [Linciano 2020]
- 6,7-di(propan-2-yl)pteridine-2,4-diamine; Leishmania major, Trypanosoma brucei [Tulloch 2010]
- 6,7-dihydroxyflavone; Trypanosoma brucei brucei [Shamshad 2020]
- 6-(4-bromophenyl)-5-phenyl-7H-pyrrolo[2,3-d]pyrimidine-2,4-diamine; Trypanosoma brucei [Khalaf 2014]
- 6-(4-fluorophenyl)-5-(4-methoxyphenyl)-7H-pyrrolo[2,3-d]pyrimidine-2,4-diamine; Trypanosoma brucei [Khalaf 2014]
- 6-(4-fluorophenyl)-5-(4-methoxyphenyl)-N4,N4-dimethyl-7H-pyrrolo[2,3-d]pyrimidine-2,4-diamine; Trypanosoma brucei [Khalaf 2014]
- 6-(4-fluorophenyl)-5-phenyl-7H-pyrrolo[2,3-d]pyrimidine-2,4-diamine; Trypanosoma brucei [Khalaf 2014]
- 6-(4-fluorophenyl)-N~4~,N~4~-dimethyl-5-phenyl-7H-pyrrolo[2,3-d]pyrimidine-2,4-diamine; Trypanosoma brucei [Khalaf 2014]
- 6-(benzylsulfanyl)pyrimidine-2,4-diamine; Leishmania major, Trypanosoma brucei [Tulloch 2010]
- 6-[(3aR,9bS)-2,3,3a,9b-tetrahydro[1]benzopyrano[4,3-b]pyrrol-1(4H)-yl]hexan-1-amine; Leishmania major, Trypanosoma brucei brucei [Linciano 2020]
- 6-[(4-methoxybenzyl)sulfanyl]pyrimidine-2,4-diamine; Leishmania major, Trypanosoma brucei [Tulloch 2010]
- 6-[(4-methoxyphenyl)methoxy]pyrimidine-2,4-diamine; Leishmania major, Trypanosoma brucei brucei [Linciano 2020]
- 6-[(4-methylphenyl)sulfanyl]pyrimidine-2,4-diamine; Leishmania major, Trypanosoma brucei [Tulloch 2010]
- 6-[4-(2-methylpropyl)phenyl]-5-phenyl-7H-pyrrolo[2,3-d]pyrimidine-2,4-diamine; Trypanosoma brucei [Khalaf 2014]
- 6-[4-(methanesulfonyl)phenyl]-5-phenyl-7H-pyrrolo[2,3-d]pyrimidine-2,4-diamine; Trypanosoma brucei [Khalaf 2014]
- 6-hydroxy-2-(3-hydroxyphenyl)-2,3-dihydro-4H-1-benzopyran-4-one (the compound shows inhibitory activity both against the targeted enzyme and the parasite with a high selectivity and a low toxicity for humans. Only the (R)-isomer binds in the active site, 50% inhibition at 0.05 mM); Leishmania major [Di Pisa 2017]
- 6-hydroxy-2-(3-hydroxyphenyl)-2,3-dihydro-4H-1-benzopyran-4-one (the compound shows inhibitory activity both against the targeted enzyme and the parasite with a high selectivity and a low toxicity for humans. Only the (R)-isomer binds in the active site, 81% inhibition at 0.05 mM); Trypanosoma brucei [Di Pisa 2017]
- 6-hydroxy-2-(4-hydroxyphenyl)-2,3-dihydro-4H-1-benzopyran-4-one; Leishmania major, Trypanosoma brucei [Di Pisa 2017]
- 6-methyl-7-(propan-2-yl)pteridine-2,4-diamine; Leishmania major, Trypanosoma brucei [Tulloch 2010]
- 6-phenylpteridine-2,4,7-triamine; Leishmania major, Trypanosoma brucei [Tulloch 2010]
- 7-(benzyloxy)-1-(3,4-dichlorobenzyl)-1H-benzimidazol-2-amine; Trypanosoma brucei [Spinks 2011]
- 7-chloro-1-(3,4-dichlorobenzyl)-1H-benzimidazol-2-amine; Trypanosoma brucei [Spinks 2011]
- 9-methyl-2-(2-phenylethyl)-9H-purin-6-amine; Leishmania major, Trypanosoma brucei brucei [Linciano 2020]
- apigenin-7-glucoside; Leishmania major [Herrmann 2017]
- baicalein; Trypanosoma brucei brucei [Shamshad 2020]
- CB3717; Leishmania major [Schuettelkopf 2005]
- comparison of the X-ray crystal structure of the TbPTR1:NADP(H):CYC complex (PDB ID 6HNC) with the derivatives' structures 1-(3,4-dichlorophenyl)-6,6-dimethyl-1,6-dihydro-1,3,5-triazine-2,4-diamine (PDB ID 6HNR) and 1-(3,4-dichlorophenyl)-6-(4-nitrophenyl)-1,6-dihydro-1,3,5-triazine-2,4-diamine (PDB ID 6HOW). Selectivity of the ihibitors versus enzymes PTR1 and DHFR, overview; Trypanosoma brucei brucei [Tassone 2021]
- cycloguanil CYC, the known inhibitor of Plasmodial and Trypanosomal DHFR-TS enzymes is also as an inhibitor of TbPTR1; Trypanosoma brucei brucei [Tassone 2021]
- dihydrobiopterin (inhibits the enzyme at high substrate concentrations); Leishmania major, Trypanosoma brucei [Ong 2011]
- dihydrobiopterin (substrate inhibition); Leishmania major, Trypanosoma brucei [Nare 1997b, Dawson 2006]
- dihydrobiopterin (substrate inhibition above 0.01 mM); Leishmania major [Nare 1997a]
- dihydrofolate (substrate inhibition); Leishmania major [Nare 1997b]
- dihydrofolate (substrate inhibition above 0.005 mM); Leishmania major [Nare 1997a]
- dihydroneopterin (substrate inhibition); Leishmania major [Nare 1997a]
- Dihydrosepiapterin (substrate inhibition); Leishmania major [Nare 1997a]
- dimethyl 1-[(4-[[3-(ethoxycarbonyl)quinoxalin-2-yl]amino]phenyl)carbonyl]piperidine-2,4-dicarboxylate; Trypanosoma cruzi [Cavazzuti 2008]
- dimethyl 1-[(4-[[3-phenyl-7-(trifluoromethyl)quinoxalin-2-yl]amino]phenyl)carbonyl]piperidine-2,4-dicarboxylate; Trypanosoma cruzi [Cavazzuti 2008]
- eleutheroside B; Leishmania major [Herrmann 2017]
- ethyl 1-[(4-[[7-(trifluoromethyl)quinoxalin-2-yl]amino]phenyl)carbonyl]piperidine-2-carboxylate; Leishmania major, Trypanosoma cruzi [Cavazzuti 2008]
- fischericin F (fischericin F is extracted from Ligularia fischeri. Fischericin F has ferulic acid as the main feature, bound to the ent-kaurane skeleton through an ester bond at C14); Leishmania amazonensis, Leishmania braziliensis, Leishmania major, Leishmania panamensis [Herrera-Acevedo 2021]
- garcinone C; Leishmania major [Herrmann 2017]
- icariside II; Leishmania major [Herrmann 2017]
- isosilybin B; Leishmania major [Herrmann 2017]
- isoxanthohumol; Leishmania major [Herrmann 2017]
- methotrexate; Trypanosoma brucei, Leishmania donovani, Leishmania amazonensis, Leishmania braziliensis, Leishmania major, Leishmania panamensis [Dawson 2006, Shanks 2010, Barrack 2011, Herrera-Acevedo 2021]
- methotrexate (MTX); Leishmania infantum [Bhattacharya 2021]
- methotrexate (antifolate drug); Leishmania major [McLuskey 2004]
- methotrexate (binding structure); Leishmania tarentolae [Zhao 2003]
- methotrexate MTX; Trypanosoma brucei brucei [Tassone 2021]
- methyl 1-[(4-[[(2,4-diaminopteridin-6-yl)methyl](methyl)amino]phenyl)carbonyl]piperidine-4-carboxylate; Leishmania major, Trypanosoma cruzi [Cavazzuti 2008]
- methyl 1-[(4-[[(2,4-diaminopteridin-6-yl)methyl]amino]phenyl)carbonyl]piperidine-4-carboxylate; Leishmania major, Trypanosoma cruzi [Cavazzuti 2008]
- miltefosine; Leishmania donovani [Sahi 2012]
- myricetin; Leishmania major [Herrmann 2017]
- N,N'-[tridecane-1,13-diylbis[(4,1-phenylene)methylene]]bis[1-(2-methoxyphenyl)methanamine]; Leishmania major, Trypanosoma brucei brucei [Linciano 2020]
- N-[3-(2,4-diamino-5-cyano-7H-pyrrolo[2,3-d]pyrimidin-6-yl)phenyl]methanesulfonamide; Trypanosoma brucei [Khalaf 2014]
- N-[3-(2-amino-5-cyano-4-oxo-4,7-dihydro-3H-pyrrolo[2,3-d]pyrimidin-6-yl)phenyl]methanesulfonamide; Trypanosoma brucei [Khalaf 2014]
- N-[6-amino-5-(4-methoxyphenyl)-4,4-dimethyl-4,5-dihydrotriazin-2-yl]acetamide competitive inhibition; Trypanosoma brucei brucei [Tassone 2021]
- N-isobutyl-19-(3',4'-methylenedioxyphenyl)-(2E,4E)-nonadecadienamide; Leishmania donovani [Sahi 2012]
- N1,N1-bis(4-fluorophenyl)-N2-(3-phenylpropyl)ethane-1,2-diamine; Leishmania major, Trypanosoma brucei brucei [Linciano 2020]
- N4,N4-dimethyl-5,6-diphenyl-7H-pyrrolo[2,3-d]pyrimidine-2,4-diamine; Trypanosoma brucei [Khalaf 2014]
- N4,N6-dibenzylpyrimidine-2,4,6-triamine; Leishmania major [Linciano 2020]
- N4-[(4-fluorophenyl)methyl]pyrimidine-2,4,6-triamine; Leishmania major, Trypanosoma brucei brucei [Linciano 2020]
- N4-[(4-methoxyphenyl)methyl]pyrimidine-2,4,6-triamine; Leishmania major, Trypanosoma brucei brucei [Linciano 2020]
- N4-[([1,1'-biphenyl]-4-yl)methyl]pyrimidine-2,4,6-triamine; Leishmania major, Trypanosoma brucei brucei [Linciano 2020]
- N4-benzylpyrimidine-2,4,6-triamine; Leishmania major, Trypanosoma brucei brucei [Linciano 2020]
- N4-cyclohexyl-5,6-diphenyl-7H-pyrrolo[2,3-d]pyrimidine-2,4-diamine; Trypanosoma brucei [Khalaf 2014]
- N4-cyclohexyl-5-(4-fluorophenyl)-7H-pyrrolo[2,3-d]pyrimidine-2,4-diamine; Trypanosoma brucei [Khalaf 2014]
- N4-cyclopropylpyrimidine-2,4,6-triamine; Leishmania major, Trypanosoma brucei [Tulloch 2010]
- NADP+; Leishmania major [Luba 1998]
- pelargonidin; Trypanosoma brucei brucei [Shamshad 2020]
- pinobanksin-3-o-acetate; Trypanosoma brucei brucei [Shamshad 2020]
- piperlongimin A (i.e. (2E)-N-isobutyl-hexadecenamide); Leishmania donovani [Sahi 2012]
- piperlongimin B (i.e. (2E)-octadecenoylpiperidine); Leishmania donovani [Sahi 2012]
- Pteridines (and analogs, overview); Leishmania major [Hardy 1997]
- pyrimethamine (complete inhibition at 0.05 mM); Leishmania major, Trypanosoma brucei [Di Pisa 2017]
- pyrimethamine PYR; Trypanosoma brucei brucei [Tassone 2021]
- pyrimidine-2,4,6-triamine; Leishmania major, Trypanosoma brucei [Tulloch 2010]
- quinonoid 6,7-dimethyl-7,8-dihydropterin; Leishmania major, Trypanosoma brucei [Ong 2011]
- quinonoid dihydrobiopterin; Leishmania major, Trypanosoma brucei [Ong 2011]
- robinetinidin; Trypanosoma brucei brucei [Shamshad 2020]
- rosmarinic acid; Leishmania major [Herrmann 2017]
- salvianolic acid A; Leishmania major [Herrmann 2017]
- SANC00368; Trypanosoma brucei brucei, Trypanosoma cruzi [Kimuda 2019]
- SANC00470; Trypanosoma brucei brucei, Trypanosoma cruzi [Kimuda 2019]
- silybin A; Leishmania major [Herrmann 2017]
- silybin B; Leishmania major [Herrmann 2017]
- silychristin; Leishmania major [Herrmann 2017]
- sodium antimony gluconate; Leishmania donovani [Kumar 2008]
- sophoraflavanone G; Leishmania major [Herrmann 2017]
- trimethoprim; Leishmania major [Schuettelkopf 2005]
- ZINC00057846; Trypanosoma brucei brucei, Trypanosoma cruzi [Kimuda 2019]
- ZINC00359797; Trypanosoma brucei brucei, Trypanosoma cruzi [Kimuda 2019]
- ZINC0058117 (i.e. SANC00320, eriodictyol); Trypanosoma brucei brucei, Trypanosoma cruzi [Kimuda 2019]
- ZINC00612219; Trypanosoma brucei brucei, Trypanosoma cruzi [Kimuda 2019]
- ZINC00630525; Trypanosoma brucei brucei, Trypanosoma cruzi [Kimuda 2019]
- ZINC00677623; Trypanosoma brucei brucei, Trypanosoma cruzi [Kimuda 2019]
- ZINC00809143; Trypanosoma brucei brucei, Trypanosoma cruzi [Kimuda 2019]
- ZINC01003765; Trypanosoma brucei brucei, Trypanosoma cruzi [Kimuda 2019]
- ZINC02177983; Trypanosoma brucei brucei, Trypanosoma cruzi [Kimuda 2019]
- ZINC02184332; Trypanosoma brucei brucei, Trypanosoma cruzi [Kimuda 2019]
- ZINC02690799; Trypanosoma brucei brucei, Trypanosoma cruzi [Kimuda 2019]
- ZINC04313814; Trypanosoma brucei brucei, Trypanosoma cruzi [Kimuda 2019]
- ZINC04523829; Trypanosoma brucei brucei, Trypanosoma cruzi [Kimuda 2019]
- ZINC04671320; Trypanosoma brucei brucei, Trypanosoma cruzi [Kimuda 2019]
- ZINC06556964; Trypanosoma brucei brucei, Trypanosoma cruzi [Kimuda 2019]
- ZINC08992677; Trypanosoma brucei brucei, Trypanosoma cruzi [Kimuda 2019]

References:
[Nare 1997a] Nare, B.; Hardy, L.W.; Beverley, S.M. The roles of pteridine reductase 1 and dihydrofolate reductase-thymidylate synthase in pteridine metabolism in the protozoan parasite Leishmania major (1997), J. Biol. Chem., 272, 13883-13891.
[Nare 1997b] Nare, B.; Luba, J.; Hardy, L.W.; Beverley, S. New approaches to Leishmania chemotherapy: pteridine reductase 1 (PTR1) as a target and modulator of antifolate sensitivity (1997), Parasitology, 114, 101-110.
[Hardy 1997] Hardy, L.W.; Matthews, W.; Nare, B.; Beverley, S.M. Biochemical and genetic tests for inhibitors of Leishmania pteridine pathways (1997), Exp. Parasitol., 87, 157-169.
[Luba 1998] Luba, J.; Nare, B.; Liang, P.H.; Anderson, K.S.; Beverley, S.M.; Hardy, L.W. Leishmania major pteridine reductase 1 belongs to the short chain dehydrogenase family: stereochemical and kinetic evidence (1998), Biochemistry, 37, 4093-4104.
[Zhao 2003] Zhao, H.; Bray, T.; Ouellette, M.; Zhao, M.; Ferre, R.A.; Matthews, D.; Whiteley, J.M.; Varughese, K.I. Structure of pteridine reductase (PTR1) from Leishmania tarentolae (2003), Acta Crystallogr. Sect. D, 59, 1539-1544.
[McLuskey 2004] McLuskey, K.; Gibellini, F.; Carvalho, P.; Avery, M.A.; Hunter, W.N. Inhibition of Leishmania major pteridine reductase by 2,4,6-triaminoquinazoline: structure of the NADPH ternary complex (2004), Acta Crystallogr. Sect. D, 60, 1780-1785.
[Schuettelkopf 2005] Schuettelkopf, A.W.; Hardy, L.W.; Beverley, S.M.; Hunter, W.N. Structures of Leishmania major pteridine reductase complexes reveal the active site features important for ligand binding and to guide inhibitor design (2005), J. Mol. Biol., 352, 105-116.
[Dawson 2006] Dawson, A.; Gibellini, F.; Sienkiewicz, N.; Tulloch, L.B.; Fyfe, P.K.; McLuskey, K.; Fairlamb, A.H.; Hunter, W.N. Structure and reactivity of Trypanosoma brucei pteridine reductase: inhibition by the archetypal antifolate methotrexate (2006), Mol. Microbiol., 61, 1457-1468.
[Kumar 2008] Kumar, P.; Kumar, A.; Verma, S.S.; Dwivedi, N.; Singh, N.; Siddiqi, M.I.; Tripathi, R.P.; Dube, A.; Singh, N. Leishmania donovani pteridine reductase 1: biochemical properties and structure-modeling studies (2008), Exp. Parasitol., 120, 73-79.
[Cavazzuti 2008] Cavazzuti, A.; Paglietti, G.; Hunter, W.N.; Gamarro, F.; Piras, S.; Loriga, M.; Allecca, S.; Corona, P.; McLuskey, K.; Tulloch, L.; Gibellini, F.; Ferrari, S.; Costi, M.P. Discovery of potent pteridine reductase inhibitors to guide antiparasite drug development (2008), Proc. Natl. Acad. Sci. USA, 105, 1448-1453.
[Shanks 2010] Shanks, E.J.; Ong, H.B.; Robinson, D.A.; Thompson, S.; Sienkiewicz, N.; Fairlamb, A.H.; Frearson, J.A. Development and validation of a cytochrome c-coupled assay for pteridine reductase 1 and dihydrofolate reductase (2010), Anal. Biochem., 396, 194-203.
[Kaur 2009] Kaur, J.; Singh, B.K.; Tripathi, R.P.; Singh, P.; Singh, N. Leishmania donovani: a glycosyl dihydropyridine analogue induces apoptosis like cell death via targeting pteridine reductase 1 in promastigotes (2009), Exp. Parasitol., 123, 258-264.
[Kaur 2010a] Kaur, J.; Singh, N.; Singh, B.K.; Dube, A.; Tripathi, R.P.; Singh, P.; Singh, N. Leishmania donovani: oral therapy with glycosyl 1,4-dihydropyridine analogue showing apoptosis like phenotypes targeting pteridine reductase 1 in intracellular amastigotes (2010), Exp. Parasitol., 125, 310-314.
[Kaur 2010b] Kaur, J.; Sundar, S.; Singh, N. Molecular docking, structure-activity relationship and biological evaluation of the anticancer drug monastrol as a pteridine reductase inhibitor in a clinical isolate of Leishmania donovani (2010), J. Antimicrob. Chemother., 65, 1742-1748.
[Tulloch 2010] Tulloch, L.B.; Martini, V.P.; Iulek, J.; Huggan, J.K.; Lee, J.H.; Gibson, C.L.; Smith, T.K.; Suckling, C.J.; Hunter, W.N. Structure-based design of pteridine reductase inhibitors targeting African sleeping sickness and the leishmaniases (2010), J. Med. Chem., 53, 221-229.
[Barrack 2011] Barrack, K.L.; Tulloch, L.B.; Burke, L.A.; Fyfe, P.K.; Hunter, W.N. Structure of recombinant Leishmania donovani pteridine reductase reveals a disordered active site (2011), Acta Crystallogr. Sect. F, 67, 33-37.
[Spinks 2011] Spinks, D.; Ong, H.B.; Mpamhanga, C.P.; Shanks, E.J.; Robinson, D.A.; Collie, I.T.; Read, K.D.; Frearson, J.A.; Wyatt, P.G.; Brenk, R.; Fairlamb, A.H.; Gilbert, I.H. Design, synthesis and biological evaluation of novel inhibitors of Trypanosoma brucei pteridine reductase 1 (2011), ChemMedChem, 6, 302-308.
[Ong 2011] Ong, H.B.; Sienkiewicz, N.; Wyllie, S.; Fairlamb, A.H. Dissecting the metabolic roles of pteridine reductase 1 in Trypanosoma brucei and Leishmania major (2011), J. Biol. Chem., 286, 10429-10438.
[Sahi 2012] Sahi, S.; Tewatia, P.; Ghosal, S. Leishmania donovani pteridine reductase 1: comparative protein modeling and protein-ligand interaction studies of the leishmanicidal constituents isolated from the fruits of Piper longum (2012), J. Mol. Model., 18, 5065-5073.
[Leite 2017] Leite, F.H.A.; Froes, T.Q.; da Silva, S.G.; de Souza, E.I.M.; Vital-Fujii, D.G.; Trossini, G.H.G.; Pita, S.S.D.R.; Castilho, M.S. An integrated approach towards the discovery of novel non-nucleoside Leishmania major pteridine reductase 1 inhibitors (2017), Eur. J. Med. Chem., 132, 322-332 .
[Khalaf 2014] Khalaf, A.I.; Huggan, J.K.; Suckling, C.J.; Gibson, C.L.; Stewart, K.; Giordani, F.; Barrett, M.P.; Wong, P.E.; Barrack, K.L.; Hunter, W.N. Structure-based design and synthesis of antiparasitic pyrrolopyrimidines targeting pteridine reductase 1 (2014), J. Med. Chem., 57, 6479-6494 .
[Di Pisa 2017] Di Pisa, F.; Landi, G.; Dello Iacono, L.; Pozzi, C.; Borsari, C.; Ferrari, S.; Santucci, M.; Santarem, N.; Cordeiro-Da-Silva, A.; Moraes, C.; Alcantara, L.; Fontana, V.; Freitas-Junior, L.; Gul, S.; Kuzikov, M.; Behrens, B.; Poehner, I.; Wade, R.; Costi, Chroman-4-one derivatives targeting pteridine reductase 1 and showing anti-parasitic activity (2017), Molecules, 22, E426 .
[Landi 2020] Landi, G.; Linciano, P.; Tassone, G.; Costi, M.P.; Mangani, S.; Pozzi, C. High-resolution crystal structure of Trypanosoma brucei pteridine reductase 1 in complex with an innovative tricyclic-based inhibitor (2020), Acta Crystallogr. Sect. D, 76, 558-564 .
[Shamshad 2020] Shamshad, H.; Hafiz, A.; Althagafi, I.I.; Saeed, M.; Mirza, A.Z. Characterization of the Trypanosoma brucei pteridine reductase active-site using computational docking and virtual screening techniques (2020), Curr. Comput. aided Drug Des., 16, 583-598 .
[Linciano 2020] Linciano, P.; Cullia, G.; Borsari, C.; Santucci, M.; Ferrari, S.; Witt, G.; Gul, S.; Kuzikov, M.; Ellinger, B.; Santarem, N.; Cordeiro da Silva, A.; Conti, P.; Bolognesi, M.L.; Roberti, M.; Prati, F.; Bartoccini, F.; Retini, M.; Piersanti, G.; Cavalli, A.; Goldoni, L.; Bertozzi, S.M.; Bertozzi, F.; , B. Identification of a 2,4-diaminopyrimidine scaffold targeting Trypanosoma brucei pteridine reductase 1 from the LIBRA compound library screening campaign (2020), Eur. J. Med. Chem., 189, 112047 .
[Phadke 2020] Phadke, S.; Somani, R.; Pathak, D. New benzimidazole derivatives as inhibitors of Pteridine reductase 1 design, molecular docking study and ADMET prediction (2020), J. Appl. Pharm. Sci., 10, 30-39 .
[Herrmann 2017] Herrmann, F.C.; Sivakumar, N.; Jose, J.; Costi, M.P.; Pozzi, C.; Schmidt, T.J. In silico identification and in vitro evaluation of natural inhibitors of Leishmania major pteridine reductase I (2017), Molecules, 22, 2166 .
[Kimuda 2019] Kimuda, M.P.; Laming, D.; Hoppe, H.C.; Tastan Bishop, Oe. Identification of novel potential inhibitors of pteridine reductase 1 in Trypanosoma brucei via computational structure-based approaches and in vitro inhibition assays (2019), Molecules, 24, 142 .
[Herrera-Acevedo 2021] Herrera-Acevedo, C.; Flores-Gaspar, A.; Scotti, L.; Mendonca-Junior, F.J.B.; Scotti, M.T.; Coy-Barrera, E. Identification of kaurane-type diterpenes as inhibitors of Leishmania pteridine reductase I (2021), Molecules, 26, 0000 .
[Tassone 2021] Tassone, G.; Landi, G.; Linciano, P.; Francesconi, V.; Tonelli, M.; Tagliazucchi, L.; Costi, M.P.; Mangani, S.; Pozzi, C. Evidence of pyrimethamine and cycloguanil analogues as dual inhibitors of Trypanosoma brucei pteridine reductase and dihydrofolate reductase (2021), Pharmaceuticals, 14, 636 .
[Bhattacharya 2021] Bhattacharya, A.; Leprohon, P.; Ouellette, M. Combined gene deletion of dihydrofolate reductase-thymidylate synthase and pteridine reductase in Leishmania infantum (2021), PLoS Negl. Trop. Dis., 15, e0009377 .